Regulator: NF1
Type: protein
Organism: Homo sapiens
Identifier: P21359
Protein name: Neurofibromin

Targets:
- NF1 up-regulates ADCY10 (indirect). PMID 24431436
- NF1 up-regulates ADCY2 (indirect). PMID 24431436
- NF1 up-regulates ADCY3 (indirect). PMID 24431436
- NF1 up-regulates ADCY4 (indirect). PMID 24431436
- NF1 up-regulates ADCY5 (indirect). PMID 24431436
- NF1 up-regulates ADCY6 (indirect). PMID 24431436
- NF1 up-regulates ADCY7 (indirect). PMID 24431436
- NF1 up-regulates ADCY8 (indirect). PMID 24431436
- NF1 up-regulates ADCY9 (indirect). PMID 24431436
- NF1 up-regulates Adenylate_cyclase (protein family) (indirect). PMID 24431436
- NF1 down-regulates the activity of HRAS. PMID 19777070
- NF1 down-regulates the activity of KRAS by binding. PMID 32697994
- NF1 down-regulates the activity of HRAS as a GTPase-activating protein. PMID 24431436
- NF1 represses the expression of AFP by transcriptional regulation (indirect). PMID 7549116